MNXR202166: reaction in the MetaNetX namespace

Reaction: hexadecanoyl-CoA (MNXM1106160) + 2-(9Z-octadecenoyl)-sn-glycero-3-phospho-L-serine (MNXM145724) = CoA (MNXM727276) + 1-hexadecanoyl-2-(9Z-octadecenoyl)-sn-glycero-3-phospho-L-serine (MNXM734082)
Mass and charge balanced.
Compounds:
- hexadecanoyl-CoA (MNXM1106160; chebi:57379), C37H62N7O17P3S, charge -4, SMILES CCCCCCCCCCCCCCCC(=O)SCCNC(=O)CCNC(=O)[C@H](O)C(C)(C)COP(=O)([O-])OP(=O)([O-])OC[C@H]1O[C@@H](N2C=NC3=C2N=CN=C3N)[C@H](O)[C@@H]1OP(=O)([O-])[O-]
- 2-(9Z-octadecenoyl)-sn-glycero-3-phospho-L-serine (MNXM145724; chebi:77342), C24H45NO9P, charge -1, SMILES CCCCCCCC/C=C\CCCCCCCC(=O)O[C@H](CO)COP(=O)([O-])OC[C@H]([NH3+])C(=O)[O-]
- CoA (MNXM727276; chebi:57287), C21H32N7O16P3S, charge -4, SMILES CC(C)(COP(=O)([O-])OP(=O)([O-])OC[C@H]1O[C@@H](N2C=NC3=C2N=CN=C3N)[C@H](O)[C@@H]1OP(=O)([O-])[O-])[C@@H](O)C(=O)NCCC(=O)NCCS
- 1-hexadecanoyl-2-(9Z-octadecenoyl)-sn-glycero-3-phospho-L-serine (MNXM734082; chebi:75029), C40H75NO10P, charge -1, SMILES CCCCCCCC/C=C\CCCCCCCC(=O)O[C@H](COC(=O)CCCCCCCCCCCCCCC)COP(=O)([O-])OC[C@H]([NH3+])C(=O)[O-]

The same reaction in each source database:
- Rhea 74815: 2-(9Z-octadecenoyl)-sn-glycero-3-phospho-L-serine + hexadecanoyl-CoA = 1-hexadecanoyl-2-(9Z-octadecenoyl)-sn-glycero-3-phospho-L-serine + CoA
